Oxadiazoles
organism not stated, Comparative Toxicogenomics Database, MeSH D010069

Interactions in context:
- Oxadiazoles metabolite results in decreased activity of [GRIN1 protein binds to GRIN2A protein] (PMID 20858708)
- Oxadiazoles metabolite results in decreased activity of [GRIN1 protein binds to GRIN2B protein] (PMID 20858708)
- Oxadiazoles metabolite results in increased activity of [GRIN1 protein binds to GRIN2C protein] (PMID 20858708)
- Oxadiazoles metabolite results in increased activity of [GRIN1 protein binds to GRIN2D protein] (PMID 20858708)
- Oxadiazoles analog promotes the reaction [BAY 58-2667 results in increased activity of [GUCY1A1 protein binds to GUCY1B1 protein]] (PMID 15878710)
